Pathway figure: Genomic organization of the CDKN2A locus and description of involvement of its transcripts (p16INK4a and p14ARF) in the Rb and p53 pathways
Paper: Role of p53 and CDKN2A Inactivation in Human Squamous Cell Carcinomas. Alessia Pacifico, et al. J Biomed Biotechnol. 2007;2007:43418. PMC1874671, F2
Possible Homo sapiens genes, matched automatically to the figure's text: CDKN2A, MDM2, CDK6, CDK4

Caption: Genomic organization of the CDKN2A locus and description of involvement of its transcripts (p16INK4a and p14ARF) in the Rb and p53 pathways. p16INK4a/CDK4/pRb pathway: CDK 4 negatively regulates pRb protein activity by phosphorylation. p16INK4a inhibits CDK4 binding to cyclin D preventing inactivation of pRb. Hypophosphorylated pRb represses E2F-dependent genes blocking G1/S cell cycle progression. p14ARF/p53 pathway: p53 is targeted by MDM2 for ubiquitination and degradation. In response to oncogenic signals, p14ARF induces MDM2 molecular relocalization, thereby preventing MDM2-p53 interactions and resulting in the stabilization of p53.
